DNAJB2 (Homo sapiens): relations recorded in Comparative Toxicogenomics Database

DNAJB2 is affected by 17beta-estradiol [PMID 20106945]; 2,3,7,8-tetrachlorodibenzodioxine [PMID 21570461, 22574217]; 2-methylcholine [PMID 21179406]; 5-aza-2'-deoxycytidine [PMID 23300844]; Arsenic Trioxide [PMID 19417148]; FR900359 [PMID 37730182]; L-BMAA [PMID 29098664]; L-serine [PMID 29098664]; N(alpha)-methyl-L-tryptophan [PMID 31054353]; N-methyl-4-phenylpyridinium [PMID 25234470]; Zinc deficiency [PMID 18593933]; aflatoxin B1 [PMID 19770486, 20106945, 22100608, 30157460]; all-trans-retinoic acid [PMID 33167477]; aristolochic acid A [PMID 33212167]; benzo[a]pyrene [PMID 19770486, 21632981, 27901495, 32234424]; butanal [PMID 26079696]; cadmium dichloride [PMID 25596134]; chloroacetaldehyde [PMID 25596134]; cisplatin [PMID 23300844, 25596134, 27392435, 27594783]; cyclosporin A [PMID 20106945, 25562108, 25596134, 27989131]; diazinon [PMID 22964155]; dinophysistoxin 1 [PMID 28939011]; dioxygen [PMID 25596134]; ethyl methanesulfonate [PMID 23649840]; formaldehyde [PMID 23649840].
DNAJB2 is affected by ibuprofen [PMID 25596134]; ifosfamide [PMID 25596134]; lead(0) [PMID 28903495]; methyl methanesulfonate [PMID 23649840, 26011545]; okadaic acid [PMID 28939011]; ozone [PMID 35430440]; paracetamol [PMID 29067470, 33387578]; quercetin [PMID 21632981]; sarin [PMID 19522546]; sunitinib [PMID 31533062]; trichostatin A [PMID 24973648]; troglitazone [PMID 19140230]; tunicamycin [PMID 22378314]; urethane [PMID 28818685]; valproic acid [PMID 29154799].